Pathway figure: IL-33 markedly activates murine eosinophils by an NFKB-dependent mechanism differentially dependent upon an IL-4-driven autoinflammatory loop
Paper: IL-33 markedly activates murine eosinophils by an NFκB-dependent mechanism differentially dependent upon an IL-4-driven autoinflammatory loop. Carine Bouffi, et al. J Immunol. ;191(8):10.4049/jimmunol.1301465. PMC3807853, F9
Automatic matches of the figure's words to Homo sapiens gene names (unchecked): CCL17, TFEC, STAT6, IL33, CXCL2, CXCL10, CLEC4E, ADORA2B

Caption: After binding to its receptor, IL-33 induces eosinophil activation, as measured by gene transcription and release of several mediators, through the phosphorylation of NFκB. Il6, Il13, Cxcl2, Cxcl10, and Clec4e are directly induced by IL-33 (IL-4-independent pathway). Although IL-4 transcription is not increased after IL-33 treatment, the protein release of preformed IL-4 is dependent on the IL-33/ST2 signaling pathway. Retnla, Ccl17 and Tfec induction by IL-33 is indirect and requires the activation of the IL-4/IL4Rα pathway (IL-4-dependent pathway) via the phosphorylation of STAT-6. This figure was produced using Servier Medical Art (www.servier.com).
